Pathway figure: Schematic model showing multiple signaling networks active in Populus in response to NaCl stress
Paper: Progress in Understanding the Physiological and Molecular Responses of Populus to Salt Stress. Xiaoning Zhang, et al. Int J Mol Sci. 2019 Mar;20(6):1312. PMC6471404, F1
Candidate Homo sapiens genes, from OCR of the figure and alias matching: SOS1

Caption: Schematic model showing multiple signaling networks active in Populus in response to NaCl stress. NaCl induces the efflux of intracellular ATP (iATP) and an increase in extracellular ATP (eATP), which is sensed by P2K1 in the plasma membrane (PM) and leads to the induction of H2O2 production. This stimulates the movement of Ca2+ into the cells via Ca2+-permeable channels. The elevated cytosolic Ca2+ concentration initiates the SOS pathway by stimulating Na+/H+ antiporters, such as SOS1, localized in the PM to extrude Na+, or activates CBL10, forming the CBL10–SOS2 complex, which may indirectly target the NHX type antiporters to the tonoplast to compartmentalize Na+ into vacuoles in green tissues. The elevated cytosolic Ca2+ also stimulates tonoplast-localized NHX1/3 to accumulate Na+(K+) into vacuoles. Besides, the elevated cytosolic Ca2+ increases H+-ATPase activity in the PM, which activates a H+ pump to supply a proton gradient for the Na+/H+ antiporters, stimulating the extrusion of Na+. A proton gradient supplied by the H+ pump contributes to the activation of NADPH oxidases, which leads to H2O2 production. H+-ATPases can also inhibit the efflux of K+ by further polarizing the PM. All these signaling components help to maintain K+/Na+ homeostasis in Populus cells.
